Pathway figure: Staphylococcus aureus prevents Nrf2 pathway activation in THP-1 macrophages through upregulation of MAPK/p38 and downregulation of p62/SQTM1, scheme modified from [35]
Paper: Mechanisms of Keap1/Nrf2 modulation in bacterial infections: implications in persistence and clearance. Marco Antonio Romero-Durán, et al. Front Immunol. 2024;15(NA). PMC11700987, F2
Possible Homo sapiens genes, matched automatically to the figure's text: KEAP1, TNF, CCL2, SOD2

Caption: Staphylococcus aureus prevents Nrf2 pathway activation in THP-1 macrophages through upregulation of MAPK/p38 and downregulation of p62/SQTM1, scheme modified from [35]. (1) During the initial phase of infection, S. aureus causes an increase in ROS that activates Nrf2. (2) Upon internalization, S. aureus induces the expression of pro-inflammatory cytokines (TNF-α, IL-6, IL-1β, and CCL2) by activating the MAPK signaling pathway. This causes p38 phosphorylation that promotes bacterial cell survival and decreases the expression of the anti-inflammatory cytokine IL-10. (3) S. aureus manages to suppress the cellular antioxidant response by sequestering the p62/SQSTM1-Keap1/Nrf2 signaling pathways. This bacterium causes a decrease in p62/SQTM1 phosphorylation at Ser349, which diminishes its affinity for the Keap1 protein, thereby preventing formation of the p62-Keap1 complex and its degradation through the autophagy pathway. The final outcome of this mechanism is the repression of Nrf2. (4) Selective activation of Nrf2 decreased MAPK/p38 phosphorylation that increases p62 phosphorylation at Ser349 and its affinity for Keap1. Then, Keap1 is degraded via autophagy and Nrf2 translocates to nucleus to activate the antioxidant response, which could aid in S. aureus clearance. (5) Keap1 negatively regulates NF-κB by interacting with IKKβ. Ultimately, this stabilizes IκBα. CCL2, chemokine (C-C motif) ligand 2; HO-1, Heme Oxygenase-1; IKKβ, inhibitory kappa B kinase beta; IL-10, Interleukin 10; IL-6, interleukin-6; IL-1β, interleukin-1beta; Keap1, Kelch-like ECH-associated protein 1; MAPK, mitogen-activated protein kinase; NF-κB, nuclear factor kappa B; NQO-1 NADPH, Quinone Oxidoreductase 1; Nrf2, nuclear transcription factor erythroid 2-related factor 2; p38, p38 mitogen-activated protein kinases; p62/SQSTM1, p62 protein, also called sequestosome 1; ROS, reactive oxygen species; SOD, superoxide dismutase
